salvage pathways of pyrimidine ribonucleotides

Organism: Saccharomyces cerevisiae S288C
Source: YeastPathways SGD 22.5

Identifier: YEAST-RNT-SALV
Synonyms: pyrnumet2; pyrimidine ribonucleotide/ribonucleoside metabolism
Pathway class: Nucleoside and Nucleotide Biosynthesis
References: PMID 10501935, 12111094

Summary:
Pyrimidine nucleotides are essential as components of nucleic acids, as substrates for amino acid synthesis and as energy sources, but defects in the de novo biosynthesis of pyrimidines are not lethal in S. cerevisiae cells [PMID 10501935]. This is because salvage pathways are able to utilize preformed bases (either from exogenous sources or internal turnover sources) for the synthesis of pyrimidines [PMID 2189783]. If the required substrates are available, salvage pathways are preferred over de novo synthesis pathways for pyrimidine biosynthesis [PMID 12111094].

The salvage pathways of pyrimidine ribonucleotides consist of 1) importing exogenous bases into the cell, and 2) the interconversion of various bases [PMID 2189783][PMID 12111094]. Three proteins are involved in the import of exogenous bases used by the salvage pathway for pyrimidine ribonucleotide biosynthesis. Uracil enters the cell via the Fur4p uracil permease [PMID 6290876][PMID 3276521], cytosine enters the cell via the Fcy2p purine-cytosine transporter [PMID 6387700][PMID 2191181], and uridine enters the cell via the Fui1p uridine permease [PMID 9485596]. As with many of the metabolic pathways of S. cerevisiae, the pathways for the salvage of pyrimidine ribonucleotides are under both transcriptional and post-transcriptional catabolite repression at a variety of points [PMID 10074071][PMID 11125145][PMID 12111094][PMID 12570998][PMID 12791685][PMID 1429716][PMID 14657252].

This pathway is of biomedical interest because cytosine deaminase (Fcy1p) is not found in mammals [PMID 12637534] and is capable of catalyzing the deamination of the prodrug 5-fluorocytosine (5FC) to form the anticancer drug 5-fluorouracil (5FU) [PMID 15823054]. Expression of Fcy1p in tumor cells increases their sensitivity to 5FC, and expression of Fur1p increases tumor cell sensitivity to 5FU [PMID 10919655]. Tumor cells expressing a novel chimeric protein, produced from a gene containing the FCY1 and FUR1 coding sequences fused in frame, display significantly increased sensitivity to 5-FC suggesting that this novel suicide gene may constitute an original and potent candidate therapeutic gene for cancer gene therapy [PMID 10919655].

Reaction steps:
1. cytidine + GTP => H+ + CMP + GDP (EC 2.7.1.48; CYTIDINEKIN-RXN)
   no enzyme is linked to this step in the database
2. ATP + CMP <=> ADP + CDP (EC 2.7.4.14, 2.7.4.25; RXN-11832)
   enzyme: CMP kinase, encoded by URA6 (YKL024C); evidence: experimental, PMID 1333436
3. CDP + ATP => CTP + ADP (EC 2.7.4.6; CDPKIN-RXN)
   enzyme: CDP kinase, encoded by YNK1 (YKL067W); Km CDP 260 µM; evidence: experimental, PMID 1659321
4. H+ + H2O + cytidine => uridine + ammonium (EC 3.5.4.5; CYTIDEAM2-RXN)
   enzyme: cytidine deaminase, encoded by CDD1 (YLR245C); cofactors: Zn2+; evidence: experimental, PMID 10501935
5. H2O + uridine => D-ribofuranose + uracil (EC 3.2.2.3; URIDINE-NUCLEOSIDASE-RXN)
   enzyme: uridine nucleosidase, encoded by URH1 (YDR400W); Km uridine 860 µM; evidence: experimental, PMID 237897
6. cytidine + H2O => D-ribofuranose + cytosine (EC 3.2.2.3; RXN0-361)
   enzyme: cytidine nucleosidase, encoded by URH1 (YDR400W); evidence: experimental, PMID 10501935
7. H+ + H2O + cytosine => ammonium + uracil (EC 3.5.4.1; CYTDEAM-RXN)
   enzyme: cytosine deaminase, encoded by FCY1 (YPR062W); cofactors: Zn2+; evidence: experimental, PMID 9000374
8. 5-phospho-α-D-ribose 1-diphosphate + uracil => diphosphate + UMP (EC 2.4.2.9; URACIL-PRIBOSYLTRANS-RXN)
   enzyme: uracil phosphoribosyltransferase, encoded by FUR1 (YHR128W); cofactors: Mg2+; evidence: experimental, PMID 2189783
   follows step 5
9. uridine + ATP => H+ + UMP + ADP (EC 2.7.1.48; URIDINEKIN-RXN)
   enzyme: uridine kinase, encoded by URK1 (YNR012W); evidence: experimental, PMID 4311780
   enzyme: uridine kinase, encoded by DAS2 (YDR020C)
   follows step 4

Genes (8): URA6, YNK1, CDD1, URH1, FCY1, FUR1, URK1, DAS2
